superpathway of nicotinate degradation

20 reactions in ModelSEED biochemistry, ordered through shared intermediates.

1. Maleate cis-trans-isomerase (rxn00803): Maleate <=> Fumarate. EC 5.2.1.1
2. 2,3-Dimethylmalate pyruvate-lyase (rxn00987): 2,3-Dimethylmalate <=> Pyruvate + Propionate. EC 4.1.3.32; dG'0 0.4 +/- 0.0 kcal/mol (openTECR)
3. nicotinate:NADP+ 6-oxidoreductase (hydroxylating) (rxn01261): H2O + NADP + Niacin <=> NADPH + H+ + 6-Hydroxynicotinate. EC 1.17.1.5
4. 6-hydroxynicotinate:O2 oxidoreductase (rxn04998): H2O + O2 + 6-Hydroxynicotinate => H2O2 + 2,6-Dihydroxynicotinate. EC 1.17.3.3
5. R07983 (rxn07773): H2O + O2 + 2,6-Dihydroxynicotinate => CO2 + Formate + H+ + Maleamate
6. maleamate amidohydrolase (rxn02523): NH3 + Maleate <=> H2O + Maleamate. EC 3.5.1.107
7. N-formylmaleamic acid amidohydrolase (rxn12748): H2O + N-Formyl maleamic acid <=> Formate + H+ + Maleamate. EC 3.5.1.106
8. (2R,3S)-2,3-dimethylmalate hydro-lyase (dimethylmaleate-forming) (rxn02202): 2,3-Dimethylmalate <=> H2O + Dimethylmaleic acid. EC 4.2.1.85; dG'0 1.0 +/- 0.6 kcal/mol (openTECR)
9. Methylitaconate delta2-delta3-isomerase (rxn02204): Methylitaconate <=> Dimethylmaleic acid. EC 5.3.3.6; dG'0 -0.7 +/- 0.0 kcal/mol (openTECR)
10. 6-oxo-1,4,5,6-tetrahydronicotinate amidohydrolase (rxn07774): NH3 + 2-Formylglutarate => 2 H2O + 1,4,5,6-Tetrahydro-6-oxonicotinate. EC 3.5.2.18
11. 6-oxotetrahydronicotinate dehydrogenase (rxn18992): 1,4,5,6-Tetrahydro-6-oxonicotinate + Oxidized-ferredoxins <=> 2 H+ + 6-Hydroxynicotinate + Reduced-ferredoxins. EC 1.3.7.1
12. 6-hydroxynicotinate,NADH:oxygen oxidoreductase (3-hydroxylating, decarboxylating) (rxn12746): NADH + O2 + 2 H+ + 6-Hydroxynicotinate => H2O + NAD + CO2 + 2,5-Dihydroxypyridine. EC 1.14.13.114
13. 2,5-dihydroxypyridine:oxygen 5,6-oxidoreductase (rxn12749): O2 + 2,5-Dihydroxypyridine => H+ + N-Formyl maleamic acid. EC 1.13.11.9
14. (S)-2-hydroxymethylglutarate:NAD+ oxidoreductase (rxn07775): NADH + H+ + 2-Formylglutarate <=> NAD + (S)-2-(Hydroxymethyl)glutarate. EC 1.1.1.291; dG'0 -6.9 +/- 0.3 kcal/mol (eQuilibrator)
15. R07986 (rxn07776): (S)-2-(Hydroxymethyl)glutarate <=> H2O + 2-Methyleneglutarate
16. 2-methyleneglutarate carboxy-methylenemethylmutase (rxn02756): 2-Methyleneglutarate <=> Methylitaconate. EC 5.4.99.4; dG'0 0.9 +/- 0.0 kcal/mol (openTECR)
17. nicotinate:cytochrome 6-oxidoreductase (hydroxylating) (rxn20273): H2O + Niacin + Oxidized-cytochromes <=> 2 H+ + 6-Hydroxynicotinate + Reduced-cytochromes. EC 1.17.2.1
18. RXN-11353.c (rxn21664): H2O + Niacin + Acceptor <=> 6-Hydroxynicotinate + Donor-H2. EC 1.17.99.-
19. unnamed reaction (rxn45880): H2O + Niacin + 2 Oxidized-cytochromes <=> 2 H+ + 6-Hydroxynicotinate + 2 Reduced-cytochromes. EC 1.17.2.1
20. unnamed reaction (rxn48060): 1,4,5,6-Tetrahydro-6-oxonicotinate + 2 Oxidized-ferredoxins <=> 2 H+ + 6-Hydroxynicotinate + 2 Reduced-ferredoxins. EC 1.3.7.1

Classes: Aromatic Compound Degradation; Degradation/Utilization/Assimilation

Contains: nicotinate degradation I; nicotinate degradation II; nicotinate degradation III